Cell Component and Function of Tumor Microenvironment in Thyroid Cancer
Cell Component and Function of Tumor Microenvironment in Thyroid Cancer. Eunah Shin, et al. Int J Mol Sci. 2022 Oct;23(20):12578. PMC9604510, F2

Interaction between cancer cells and caner-associated fibroblasts (CAF) in thyroid cancer. The expressions of CAF markers, α-SMA and PDGFR-β, are increased by SRC and AKT pathway activated by IL-6, ROS, PDGF that are secreted by thyroid cancer cells. SRC and AKT pathway differentiates and activates CAF. IL-6 secreted by CAF promotes tumor cell proliferation, and Sonic-Hedgehog ligand secreted by CAF promotes cancer cell invasion and metastasis through EMT process. In this EMT process, the expression of vimentin is increased and the expression of E-cadherin is attenuated. Moreover, lactate and ketone produced by glycolysis in CAF are transported to tumor cells and used in energy production by TCA cycle. This metabolic reprogramming is called the reverse-Warburg effect.

Text mining of the figure suggests these Homo sapiens genes: SRC, CDH1, PDGFRB
Text mining of the figure suggests these Mus musculus genes: Src, Cdh1, Pdgfrb, Caf
